mir205 (ZFIN:ZDB-MIRNAG-041217-13)
Organism: Danio rerio
Type: Gene Ontology causal activity model

Annotated activities:
- dre-mir-205 has no recorded molecular function [GO_REF:0000015]
- dre-mir-205 acts causally upstream of or within miRNA-mediated post-transcriptional gene silencing [PMID 12624257]
Other statements:
- dre-mir-205 has no recorded location [GO_REF:0000015]